Curated chemical-gene interactions, Comparative Toxicogenomics Database
Organism: Bos taurus

Interactions in context:
- the compound inhibits the reaction [lipopolysaccharide, Escherichia coli O111 B4 results in increased expression of IL12A mRNA] (PMID 26394380)

Compound: Dimethyl Sulfoxide (MeSH D004121)
